Data on one enzyme class from the literature (BRENDA) (part 3 of 3)
Reaction: N-acylphosphatidylethanolamine + H2O = N-acylethanolamine + a 1,2-diacylglycerol 3-phosphate
Natural substrates and products in Mus musculus C57BL/6: recombinant NAPE-PLD catalyzes direct release of N-palmitoylethanolamine from N-palmitoylethanolamine plasmalogen, the reaction is also catalyzes in the brain in absence of NAPE-PLD, overview [Tsuboi 2011]
Substrates and products in Mus musculus C57BL/6: 1,2-dioleoyl-sn-glycero-3-phospho(N-palmitoyl)ethanolamine + H2O -> 1,2-dioleoyl-sn-glycero-3-phosphate + N-palmitoyl-phosphatidylethanolamine [Tsuboi 2011]; substrate specificity of the brain enzyme, detailed overview [Tsuboi 2011]

Enzyme: EC 3.1.4.54: N-acetylphosphatidylethanolamine-hydrolysing phospholipase D.
Protein in Mus musculus C57BL/6: studied in [Wellner 2011, Tsuboi 2011]

References:
[Wellner 2011] Wellner, N.; Tsuboi, K.; Madsen, A.N.; Holst, B.; Diep, T.A.; Nakao, M.; Tokumura, A.; Burns, M.P.; Deutsch, D.G.; Ueda, N.; Hansen, H.S. Studies on the anorectic effect of N-acylphosphatidylethanolamine and phosphatidylethanolamine in mice (2011), Biochim. Biophys. Acta, 1811, 508-512.
[Tsuboi 2011] Tsuboi, K.; Okamoto, Y.; Ikematsu, N.; Inoue, M.; Shimizu, Y.; Uyama, T.; Wang, J.; Deutsch, D.G.; Burns, M.P.; Ulloa, N.M.; Tokumura, A.; Ueda, N. Enzymatic formation of N-acylethanolamines from N-acylethanolamine plasmalogen through N-acylphosphatidylethanolamine-hydrolyzing phospholipase D-dependent and -independent pathways (2011), Biochim. Biophys. Acta, 1811, 565-577.